Fumarase functions in the human and yeast DNA damage response (DDR) to double-strand breaks (DSBs)
Fumarase: From the TCA Cycle to DNA Damage Response and Tumor Suppression. Michael Leshets, et al. Front Mol Biosci. 2018;5:68. PMC6068284, F3

Fumarase functions in the human and yeast DNA damage response (DDR) to double-strand breaks (DSBs). Two DSB repair pathways in human and yeast are non-homologous end joining (NHEJ) and homologous recombination (HR). Left panel: Upon DSB formation in human cells, fumarase (FH) is phosphorylated on Thr236 by the DNA-dependent protein kinase (DNA-PK) complex. This modification induces the recruitment of fumarase to the DSB and local generation of fumarate. Fumarate inhibits the lysine demethylase 2B (KDM2B), thereby facilitating the dimethylation of histone H3 on lysine 36 (H3K36me2) by the SET domain and mariner transposase fusion protein (SETMAR). This leads to the repair of the break by the NHEJ pathway. Right panel: The repair of a DSB by the HR pathway, requires that the DNA flanking the DSB undergoes resection. In yeast, the resection process is orchestrated by the Mre11-Rad50-Xrs2 complex, Sae2, Exo1, and the Dna2-STR complex. The yeast cytosolic fumarase and the metabolite fumarate affect the DSB resection process, by regulating the protein level of the resection factor Sae2.

Text mining of the figure suggests these Homo sapiens genes: FH, EXO1, KDM2B, SETMAR
